ModelSEED model template for fungi. Each reaction is followed by the functional roles that bring it into a model.

ATP + CoA + 2-Furoate <=> PPi + AMP + 2-Furoyl-CoA (rxn02140; conditional)

The pathway above is Furfural degradation.